vitamin A receptor/transporter (stra6) family protein
KEGG ortholog K23088
Symbol: STRA6

Diseases:
  Microphthalmia (H01027)
  Microphthalmia, syndromic (H02170)

Functional classification:
  KEGG Orthology (KO) > Brite Hierarchies > Protein families: signaling and cellular processes > Transporters
  Transporters > Other transporters > Electrochemical potential-driven transporters

Genes in model organisms:
  Homo sapiens (human): STRA6
  Mus musculus (house mouse): Stra6, Stra6l
  Rattus norvegicus (rat): Stra6l, Stra6
  Danio rerio (zebrafish): stra6l, stra6

Cross-references:
  GO: 0034632
  TC: 2.A.90.1 2.A.90.2

References:
  Szeto W et al. Overexpression of the retinoic acid-responsive gene Stra6 in human cancers and its synergistic induction by Wnt-1 and retinoic acid. Cancer Res 61:4197-205 (2001)
